Data on one enzyme class from the literature (BRENDA)
Reaction: L-threonine + fluoroacetaldehyde = acetaldehyde + 4-fluoro-L-threonine
Natural substrates and products in Streptomyces sp. MA37: L-threonine + fluoroacetaldehyde -> acetaldehyde + 4-fluoro-L-threonine [Wu 2020]
Substrates and products in Streptomyces sp. MA37: L-allo-threonine + fluoroacetaldehyde -> ? + 4-fluoro-L-threonine (very low activity) [Wu 2020]; L-serine + fluoroacetaldehyde -> ? + 4-fluoro-L-threonine (very low activity) [Wu 2020]; L-threonine + chloroacetaldehyde -> acetaldehyde + 4-chloro-L-threonine [Wu 2020]; L-threonine + glycolaldehyde -> acetaldehyde + 4-hydroxyl-L-threonine [Wu 2020]; L-threonine + isobutyraldehyde -> acetaldehyde + 4-isobutyl-L-threonine [Wu 2020]; L-threonine + phenylacetaldehyde -> acetaldehyde + 4-phenyl-L-threonine [Wu 2020]; L-threonine + propanal -> acetaldehyde + 4-methyl-L-threonine [Wu 2020]; no activity with D-allo-threonine, D-threonine or glycine or L-alanine or L-leucine [Wu 2020]
Cofactors in Streptomyces sp. MA37: pyridoxal 5'-phosphate [Wu 2020]
Metals and ions in Streptomyces sp. MA37: Zn2+ (dependent on) [Wu 2020]
KM in Streptomyces sp. MA37: 0.241 mM for fluoroacetaldehyde (at pH 7.5 and 28°C) [Wu 2020]; 0.357 mM for glycolaldehyde (at pH 7.5 and 28°C) [Wu 2020]; 0.358 mM for phenylacetaldehyde (at pH 7.5 and 28°C) [Wu 2020]; 0.535 mM for Isobutyraldehyde (at pH 7.5 and 28°C) [Wu 2020]; 1.18 mM for L-threonine (at pH 7.5 and 28°C) [Wu 2020]; 1.18 mM for L-allo-threonine (at pH 7.5 and 28°C) [Wu 2020]; 1.35 mM for Chloroacetaldehyde (at pH 7.5 and 28°C) [Wu 2020]; 1.453 mM for propanal (at pH 7.5 and 28°C) [Wu 2020]
kcat in Streptomyces sp. MA37: 0.007 s-1 for L-allo-threonine (at pH 7.5 and 28°C) [Wu 2020]; 0.01 s-1 for phenylacetaldehyde (at pH 7.5 and 28°C) [Wu 2020]; 0.013 s-1 for Isobutyraldehyde (at pH 7.5 and 28°C) [Wu 2020]; 0.02 s-1 for propanal (at pH 7.5 and 28°C) [Wu 2020]; 0.024 s-1 for glycolaldehyde (at pH 7.5 and 28°C) [Wu 2020]; 0.024 s-1 for Chloroacetaldehyde (at pH 7.5 and 28°C) [Wu 2020]; 0.03 s-1 for fluoroacetaldehyde (at pH 7.5 and 28°C) [Wu 2020]; 0.052 s-1 for L-threonine (at pH 7.5 and 28°C) [Wu 2020]
kcat/KM in Streptomyces sp. MA37: 0.006 mM-1 s-1 for L-allo-threonine (at pH 7.5 and 28°C) [Wu 2020]; 0.014 mM-1 s-1 for propanal (at pH 7.5 and 28°C) [Wu 2020]; 0.0176 mM-1 s-1 for Chloroacetaldehyde (at pH 7.5 and 28°C) [Wu 2020]; 0.0254 mM-1 s-1 for Isobutyraldehyde (at pH 7.5 and 28°C) [Wu 2020]; 0.02725 mM-1 s-1 for phenylacetaldehyde (at pH 7.5 and 28°C) [Wu 2020]; 0.0442 mM-1 s-1 for L-threonine (at pH 7.5 and 28°C) [Wu 2020]; 0.0682 mM-1 s-1 for glycolaldehyde (at pH 7.5 and 28°C) [Wu 2020]; 0.1246 mM-1 s-1 for fluoroacetaldehyde (at pH 7.5 and 28°C) [Wu 2020]
Subunits in Streptomyces sp. MA37: x * 72100, SDS-PAGE [Wu 2020]
Cloning in Streptomyces sp. MA37: expressed in Streptomyces lividans strain 66 [Wu 2020]
Purification in Streptomyces sp. MA37: His-Bind affinity column chromatography and gel filtration [Wu 2020]
Natural substrates and products in Streptomyces cattleya: L-threonine + fluoroacetaldehyde -> acetaldehyde + 4-fluoro-L-threonine (enzyme is important in biosynthesis of 4-fluorothreonine) [Murphy 2003, Murphy 2001]; L-threonine + fluoroacetaldehyde -> 4-fluoro-L-threonine + acetaldehyde [Deng 2008]
Substrates and products in Streptomyces cattleya: L-threonine + chloroacetaldehyde -> acetaldehyde + 4-chloro-L-threonine [Murphy 2003]; L-threonine + fluoroacetaldehyde -> acetaldehyde + 4-fluoro-L-threonine (C3 and C4 of threonine are replaced with the aldehyde carbons, generating a new molecule of threonine) [Murphy 2003]; L-threonine + fluoroacetaldehyde -> acetaldehyde + 4-fluoro-L-threonine (the enzyme-PLP complex accepts acetaldehyde as a substrate and generates a new molecule of threonine in a neutral crossover reaction) [Murphy 2001]; fluoroacetaldehyde + L-threonine -> acetaldehyde + 4-fluoro-L-threonine [Zhao 2012]
Cofactors in Streptomyces cattleya: pyridoxal 5'-phosphate (pyridoxal 5'-phosphate protein) [Murphy 2003, Murphy 2001]; pyridoxal 5'-phosphate [Deng 2008, Zhao 2012]
Function in Streptomyces cattleya: physiological function (final step of 4-fluorothreonine biosynthesis) [Deng 2008]; physiological function (gene disruption of the transaldolase results in a mutant which can produce fluoroacetate but is blocked in its ability to biosynthesise 4-fluorothreonine, revealing a branchpoint role for the PLP-transaldolase) [Zhao 2012]
Subunits in Streptomyces cattleya: dimer (2 * 60000, SDS-PAGE) [Murphy 2001]
Molecular weight in Streptomyces cattleya: 60000 Da (2 * 60000, SDS-PAGE) [Murphy 2001]; 120000 Da (gel filtration) [Murphy 2001]
Temperature optimum in Streptomyces cattleya: 37 °C (assay at) [Deng 2008]
Cloning in Streptomyces cattleya: expression in Escherichia coli BL21, transfection to Streptococcus lividans TK24 [Deng 2008]
Purification in Streptomyces cattleya: partially by Ni-affinity column, size exclusion chromatography [Deng 2008]
Natural substrates and products in Streptomyces cattleya NRRL 8057: L-threonine + fluoroacetaldehyde -> acetaldehyde + 4-fluoro-L-threonine (enzyme is important in biosynthesis of 4-fluorothreonine) [Murphy 2003, Murphy 2001]
Substrates and products in Streptomyces cattleya NRRL 8057: L-threonine + chloroacetaldehyde -> acetaldehyde + 4-chloro-L-threonine [Murphy 2003]; L-threonine + fluoroacetaldehyde -> acetaldehyde + 4-fluoro-L-threonine (C3 and C4 of threonine are replaced with the aldehyde carbons, generating a new molecule of threonine) [Murphy 2003]; L-threonine + fluoroacetaldehyde -> acetaldehyde + 4-fluoro-L-threonine (the enzyme-PLP complex accepts acetaldehyde as a substrate and generates a new molecule of threonine in a neutral crossover reaction) [Murphy 2001]
Substrates and products in Streptomyces cattleya DSM 46488: fluoroacetaldehyde + L-threonine -> acetaldehyde + 4-fluoro-L-threonine [Zhao 2012]

Enzyme: EC 2.2.1.8: fluorothreonine transaldolase.
Class: Transferases > Transferring aldehyde or ketonic groups > Transketolases and transaldolases
Synonyms: 4-fluorothreoinine transaldolase, 4-FTase
MetaCyc pathways: fluoroacetate and fluorothreonine biosynthesis
Protein in Streptomyces sp. MA37: studied in [Wu 2020]
Names used in Streptomyces sp. MA37: 4-fluorothreonine transaldolase [Wu 2020]; 4-FTase [Wu 2020]; FTase [Wu 2020]
Protein in Streptomyces cattleya: NRRL 8057 [Murphy 2003, Murphy 2001]; B6VP39 [Deng 2008]; SCATT_p11780 (F8JMF0) (gene is located on the megaplasmid) [Zhao 2012]
Names used in Streptomyces cattleya: 4-fluorothreoinine transaldolase [Deng 2008]; 4-FTase [Deng 2008]
Protein in Streptomyces cattleya NRRL 8057: NRRL 8057 [Murphy 2003, Murphy 2001]
Protein in Streptomyces cattleya DSM 46488: SCATT_p11780 (F8JMF0) (gene is located on the megaplasmid) [Zhao 2012]

References:
[Murphy 2003] Murphy, C.D.; Schaffrath, C.; O'Hagan, D. Fluorinated natural products: the biosynthesis of fluoroacetate and 4-fluorothreonine in Streptomyces cattleya (2003), Chemosphere, 52, 455-461.
[Murphy 2001] Murphy, C.D.; O'Hagan, D.; Schaffrath, C. Identification of a PLP-dependent threonine transaldolase: a novel enzyme involved in 4-fluorothreonine biosynthesis in Streptomyces cattleya (2001), Angew. Chem., 40, 4479-4481.
[Deng 2008] Deng, H.; Cross, S.M.; McGlinchey, R.P.; Hamilton, J.T.; OHagan, D. In vitro reconstituted biotransformation of 4-fluorothreonine from fluoride ion: application of the fluorinase (2008), Chem. Biol., 15, 1268-1276.
[Zhao 2012] Zhao, C.; Li, P.; Deng, Z.; Ou, H.Y.; McGlinchey, R.P.; OHagan, D. Insights into fluorometabolite biosynthesis in Streptomyces cattleya DSM46488 through genome sequence and knockout mutants (2012), Bioorg. Chem., 44, 1-7.
[Wu 2020] Wu, L.; Tong, M.H.; Raab, A.; Fang, Q.; Wang, S.; Kyeremeh, K.; Yu, Y.; Deng, H. An unusual metal-bound 4-fluorothreonine transaldolase from Streptomyces sp. MA37 catalyses promiscuous transaldol reactions (2020), Appl. Microbiol. Biotechnol., 104, 3885-3896 .